An enzyme

## Reaction
(1) 2 a 2,3-bis-O-phytanyl-sn-glycero-phospholipid + 4 S-adenosyl-L-methionine + 2 reduced acceptor = a glycerol dibiphytanyl glycerol tetraether phospholipid + 4 L-methionine + 4 5'-deoxyadenosine + 2 acceptor
(2) a 2,3-bis-O-phytanyl-sn-glycero-phospholipid + 2 S-adenosyl-L-methionine + reduced acceptor = a macrocyclic archaeol phospholipid + 2 L-methionine + 2 5'-deoxyadenosine + acceptor

## Reactions in KEGG
2 2,3-Bis-(O-phytanyl)-sn-glycero-phospholipid + 4 S-Adenosyl-L-methionine + 2 Reduced acceptor <=> Glycerol dibiphytanyl glycerol tetraether phospholipid + 4 L-Methionine + 4 5'-Deoxyadenosine + 2 Acceptor (R13130)
2,3-Bis-(O-phytanyl)-sn-glycero-phospholipid + 2 S-Adenosyl-L-methionine + Reduced acceptor <=> Macrocyclic archaeol phospholipid + 2 L-Methionine + 2 5'-Deoxyadenosine + Acceptor (R13131)

## Substrates
a 2,3-bis-O-phytanyl-sn-glycero-phospholipid; S-adenosyl-L-methionine; reduced acceptor; 2,3-bis-O-phytanyl-sn-glycero-phospholipid

## Products
glycerol dibiphytanyl glycerol tetraether phospholipid; L-methionine; 5'-deoxyadenosine; acceptor; macrocyclic archaeol phospholipid

This enzyme is tetraether lipid synthase.
EC 1.21.98.5
Class: Oxidoreductases > Catalysing the reaction X-H + Y-H = X-Y > With other, known, physiological acceptors
Systematic name: a 2,3-bis-O-phytanyl-sn-glycero-phospholipid:S-adenosyl-L-methionine,acceptor oxidoreductase (cyclyzing)
Also called: GDGT/MA synthase; GDGT/MAS; tetraether synthase; Tes; Mj0619 (locus name)

## Comment
This archaeal enzyme catalyses a C-C bond formation during the biosynthesis of tetraether lipids. The bond is formed between the termini of two lipid tails from two glycerophospholipids to generate the macrocycle glycerol dibiphytanyl glycerol tetraether (GDGT). The enzyme does not distinguish whether the two lipids are connected in antiparallel or parallel geometry, resulting in formation of two forms of the product, which are known as caldarchaeol and isocaldarchaeol, respectively. The enzyme can also form macrocyclic archaeol phospholipids by joining the two lipid tails of a single substrate molecule. Even though the reaction shown here describes phospholipid substrates, the enzyme can also act on glycolipids or lipids that contains mixed types of polar head groups. The enzyme is a radical SAM enzyme that contains 3 [4Fe-4S] clusters and one mononuclear rubredoxin-like iron ion, each found in a separate domain. The enzyme uses the 5'-deoxyadenosyl radical to initiate the reaction, which involves the formation of an intermediate bond between the substrate carbon and a sulfur of one of the [4Fe-4S] clusters. Two radicals are needed per C-C bond formed. The source of the required additional electrons is not known.

## Orthologs
tetraether lipid synthase (K06937)

## History
EC 1.21.98.5 created 2022

## References
Zeng Z et al. Identification of a protein responsible for the synthesis of archaeal membrane-spanning GDGT lipids. Nat Commun 13:1545 (2022) PMID:35318330
Lloyd CT et al. Discovery, structure, and mechanism of a tetraether lipid synthase. Nature 10.1038/s41586-022-05120-2 (2022) PMID:35882349
